ST13 (ST13 Hsp70 interacting protein)
Homo sapiens, PhosphoSitePlus regulatory sites

Protein type: Adaptor/scaffold; Chaperone
UniProt: P50502

Modified sites with a known effect (1):
- S346 phosphorylation: AQNPANMsKYQSNPK | domain STI1 | function: receptor internalization, induced | process: exocytosis, induced | note: required for agonist-induced internalization of CXCR4 | PMID 21728385
